Possible Homo sapiens genes, matched automatically to the figure's text: C3, C2, C5, C6

Caption: . Bacteria initiating classical (C1) or lectin (MBL) pathway complement activation with C5a-mediated neutrophil recruitment and activation.
Paper: Complement Effectors of Inflammation in Cystic Fibrosis Lung Fluid Correlate with Clinical Measures of Disease. Laura A. Sass, et al. PLoS One. 2015;10(12):e0144723. PMC4671727, Fig 1
Pathway figure: Complement Effectors of Inflammation in Cystic Fibrosis Lung Fluid Correlate with Clinical Measures of Disease
